Creatinine degradation: steps and enzymes across species

Class: Amine and polyamine degradation. Curated in 2 organisms.

Members:
- Creatinine amidohydrolase (EC 3.5.2.10), 1 protein: creatinine + H2O = creatine

Sub-pathway: sarcosine from creatinine
Step 3 of 3:
- N-carbamoylsarcosine amidase (EC 3.5.1.59), 1 protein: N-carbamoylsarcosine + H2O + 2 H(+) = sarcosine + NH4(+) + CO2
